Organism: Glaesserella parasuis serovar 5 (strain SH0165) (Haemophilus parasuis)

Member: Glycogen synthase, gene glgA (HAPS_0293), UniProt B8F3S8, EC 2.4.1.21
  [(1->4)-alpha-D-glucosyl](n) + ADP-alpha-D-glucose = [(1->4)-alpha-D-glucosyl](n+1) + ADP + H(+) [RHEA:18189]
  Evidence for the pathway: by sequence model

Pathway: glycogen biosynthesis (glycan biosynthesis) in Glaesserella parasuis serovar 5 (strain SH0165) (Haemophilus parasuis).
